Regulon: ATHB-15 regulon
Species: Arabidopsis thaliana
Database: ATRM (Arabidopsis Transcriptional Regulatory Map)
Regulator gene: AT1G52150, Homeobox-leucine zipper family protein / lipid-binding START domain-containing protein

Repressed targets (1):
- WUS (AT2G17950), Homeodomain-like superfamily protein: PMID 17898423
